SERTAD4 (Homo sapiens): relations recorded in Comparative Toxicogenomics Database
Pathway Commons computed the links between genes from records about chemicals. Many just mean that two genes share a chemical or a treatment in the cited papers.

SERTAD4 has its expression controlled by ESR2; NOG [PMID 27188386].
SERTAD4 is affected by 17beta-estradiol [PMID 20404318]; 2,2',5,5'-tetrachlorobiphenyl [PMID 36804509]; 5-aza-2'-deoxycytidine [PMID 23300844]; Arsenic [PMID 25304211]; Polystyrenes [PMID 25102311]; Silver [PMID 28959546]; acrylamide [PMID 32763439]; aflatoxin B1 [PMID 27153756]; all-trans-retinoic acid [PMID 21934132, 23724009, 23830798]; atrazine [PMID 22378314]; benzo[a]pyrene [PMID 27901495]; bis(2-ethylhexyl) phthalate [PMID 31163220]; bisphenol A [PMID 29275510, 31601247]; cadmium atom [PMID 24376830]; cannabidiol [PMID 33244087]; cisplatin [PMID 22023808, 23300844, 27392435]; dorsomorphin [PMID 27188386]; entinostat [PMID 27188386]; ethylparaben [PMID 37690743]; fulvestrant [PMID 31601247]; hydrogen peroxide [PMID 20044591]; methylarsonous acid [PMID 23487506]; nickel atom [PMID 24768652, 25583101]; niclosamide [PMID 36318118]; paracetamol [PMID 26690555].
SERTAD4 is affected by perfluorohexanesulfonic acid [PMID 25812627]; perfluorooctane-1-sulfonic acid [PMID 25812627]; perfluorooctanoic acid [PMID 25812627]; progesterone [PMID 21795739]; sodium dodecyl sulfate [PMID 31734321]; trichostatin A [PMID 24935251]; triclosan [PMID 30510588]; valproic acid [PMID 17963808, 23179753, 24383497, 24935251, 25979313, 26272509 and 3 more]; vorinostat [PMID 26272509]; zinc sulfate [PMID 16330358]; zoledronic acid [PMID 24714768].